D-Cysteine (cpd00587) in ModelSEED biochemistry

formula C3H7NO2S, charge 0, mass 121.0; SMILES [NH3+][C@H](CS)C(=O)[O-]; InChIKey XUJNEKJLAYXESH-UWTATZPHSA-N

Synonyms: (2S)-2-ammonio-3-mercaptopropanoate; (2S)-2-ammonio-3-sulfanylpropanoate; D-Amino-3-mercaptopropionic acid; D-cysteine zwitterion

KEGG C00793; MetaCyc D-CYSTEINE; ChEBI 35236; BiGG cys__D

Formed in:
- L-Cysteine => D-Cysteine (rxn00652, EC 5.1.1.10)
- NH3 + Pyruvate + H+ + H2S => H2O + D-Cysteine (rxn01365, EC 4.4.1.15)
- H2O [inside] + ATP [inside] + D-Cysteine [outside] => ADP [inside] + Phosphate [inside] + H+ [inside] + D-Cysteine [inside] (rxn08282)
- D-Cysteine [inside] <=> D-Cysteine [outside] (rxn08283)
- H+ [outside] + D-Cysteine [outside] <=> H+ [inside] + D-Cysteine [inside] (rxn12613)
- D-cystine + Red-Thioredoxin <=> 2 D-Cysteine + Ox-Thioredoxin (rxn44631)
Consumed in:
- D-Cysteine => D-Serine (rxn15367)
- HCN + D-Cysteine => H+ + H2S + L-3-Cyanoalanine (rxn15370, EC 4.4.1.9)
- D-Cysteine => NH3 + Pyruvate + H2S (rxn30651)
- D-Cysteine => H+ + H2S + Dehydroalanine (rxn47261)
- 2 D-Cysteine => 2 GSH + D-cystine (rxn48284)